Characterised fungal biosynthetic genes: aspochalasins (FunBGCs)

Organism: Aspergillus flavipes KLA03

Genes, in cluster order
- aspoA (599 aa, +): FAD-linked oxidoreductase AspoA

References: PMID 35017571